ADP-L-glycero-beta-D-manno-heptose biosynthesis in Mesorhizobium japonicum (strain LMG 29417 / CECT 9101 / MAFF 303099) (Mesorhizobium loti (strain MAFF 303099))

Class: Nucleotide-sugar biosynthesis

Sub-pathway: ADP-L-glycero-beta-D-manno-heptose from D-glycero-beta-D-manno-heptose 7-phosphate
Step 1 of 4: Bifunctional protein HldE, gene hldE (mll2562), UniProt Q98I54, EC 2.7.1.167, 2.7.7.70
  D-glycero-beta-D-manno-heptose 7-phosphate + ATP = D-glycero-beta-D-manno-heptose 1,7-bisphosphate + ADP + H(+) [RHEA:27473]
  D-glycero-beta-D-manno-heptose 1-phosphate + ATP + H(+) = ADP-D-glycero-beta-D-manno-heptose + diphosphate [RHEA:27465]
  Function: Catalyzes the phosphorylation of D-glycero-D-manno-heptose 7-phosphate at the C-1 position to selectively form D-glycero-beta-D-manno-heptose-1,7-bisphosphate.
  Function: Catalyzes the ADP transfer from ATP to D-glycero-beta-D-manno-heptose 1-phosphate, yielding ADP-D-glycero-beta-D-manno-heptose.
  Evidence for the pathway: by sequence model
Step 2 of 4: D-glycero-beta-D-manno-heptose-1,7-bisphosphate 7-phosphatase, gene gmhB (mll2559), UniProt Q98I56, EC 3.1.3.82
  D-glycero-beta-D-manno-heptose 1,7-bisphosphate + H2O = D-glycero-beta-D-manno-heptose 1-phosphate + phosphate [RHEA:28518] PMID:20050615
  Cofactors: Mg(2+)
  Location: Cytoplasm
Step 3 of 4: Bifunctional protein HldE, gene hldE (mll2562), UniProt Q98I54, EC 2.7.1.167, 2.7.7.70
  D-glycero-beta-D-manno-heptose 7-phosphate + ATP = D-glycero-beta-D-manno-heptose 1,7-bisphosphate + ADP + H(+) [RHEA:27473]
  D-glycero-beta-D-manno-heptose 1-phosphate + ATP + H(+) = ADP-D-glycero-beta-D-manno-heptose + diphosphate [RHEA:27465]
  Evidence for the pathway: by sequence model
Step 4 of 4: ADP-L-glycero-D-manno-heptose-6-epimerase, gene hldD (mlr2565), UniProt Q98I52, EC 5.1.3.20
  ADP-D-glycero-beta-D-manno-heptose = ADP-L-glycero-beta-D-manno-heptose [RHEA:17577]
  Cofactors: NADP(+)
  Evidence for the pathway: by sequence model
